Pathway: pentose and glucuronate interconversion
Organism: Klebsiella pneumoniae subsp. pneumoniae (strain ATCC 700721 / MGH 78578)

Class: Carbohydrate metabolism

Member: Altronate oxidoreductase, gene uxaB (KPN78578_16100), UniProt A6T900, EC 1.1.1.58
  D-altronate + NAD(+) = keto-D-tagaturonate + NADH + H(+) [RHEA:17813]
  Evidence for the pathway: by sequence model
